Cystic Fibrosis
Organism: Homo sapiens
Source: DisGeNet, disease

Members (9):
CFTR, CLCA4, DCTN4, SCNN1A, SCNN1B, SCNN1G, STX1A, TGFB1, TNFRSF1A